glycine hydroxymethyltransferase
EC 2.1.2.1
Class: Transferases > Transferring one-carbon groups > Hydroxymethyl-, formyl- and related transferases
Systematic name: 5,10-methylenetetrahydrofolate:glycine hydroxymethyltransferase
Also called: serine aldolase; threonine aldolase; serine hydroxymethylase; serine hydroxymethyltransferase; allothreonine aldolase; L-serine hydroxymethyltransferase; L-threonine aldolase; serine transhydroxymethylase

[Reaction]
  5,10-methylenetetrahydrofolate + glycine + H2O = tetrahydrofolate + L-serine

[Reactions in KEGG]
  L-Serine + 5,6,7,8-Tetrahydromethanopterin <=> 5,10-Methylenetetrahydromethanopterin + Glycine + H2O (R09099)
  5,10-Methylenetetrahydrofolate + Glycine + H2O <=> Tetrahydrofolate + L-Serine (R00945)

[Substrates]
  5,10-methylenetetrahydrofolate; glycine; H2O

[Products]
  tetrahydrofolate; L-serine

[Pathways]
  Glycine, serine and threonine metabolism (map00260)
  Cyanoamino acid metabolism (map00460)
  Glyoxylate and dicarboxylate metabolism (map00630)
  One carbon pool by folate (map00670)
  Methane metabolism (map00680)
  Metabolic pathways (map01100)
  Biosynthesis of secondary metabolites (map01110)
  Microbial metabolism in diverse environments (map01120)

[Comment]
  A pyridoxal-phosphate protein. Also catalyses the reaction of glycine with acetaldehyde to form L-threonine, and with 4-trimethylammoniobutanal to form 3-hydroxy-N6,N6,N6-trimethyl-L-lysine.

[Orthologs]
  glycine hydroxymethyltransferase (glyA, SHMT, K00600): human SHMT1, SHMT2; budding yeast SHM1, SHM2; Arabidopsis SHM6, SHM7, EDA36, SHM4, SHM3, SHM1, SHM2; E. coli glyA

[History]
  EC 2.1.2.1 created 1961, modified 1983

[References]
  Akhtar M and el-Obeid HA. Inactivation of serine transhydroxymethylase and threonine aldolase activities. Biochim Biophys Acta 258:791-9 (1972) PMID:5017703
  Blakley RL. A spectrophotometric study of the reaction catalysed by serine transhydroxymethylase. Biochem J 77:459-65 (1960) PMID:16748851
  Fujioka M. Purification and properties of serine hydroxymethylase from soluble and mitochondrial fractions of rabbit liver. Biochim Biophys Acta 185:338-49 (1969) PMID:5808700
  Kumagai H et al. Threonine aldolase from Candida humicola. II. Purification, crystallization and properties. Biochim Biophys Acta 258:779-90 (1972) PMID:5017702
  Schirch L and Gross T. Serine transhydroxymethylase. Identification as the threonine and allothreonine aldolases. J Biol Chem 243:5651-5 (1968) PMID:5699057
